EC 1.23.1.1: (+)-pinoresinol reductase (BRENDA)
Reaction: (+)-lariciresinol + NADP+ = (+)-pinoresinol + NADPH + H+
Class: Oxidoreductases > Reducing C-O-C group as acceptor > With NADH or NADPH as donor
Synonyms: (+)-pinoresinol reductase, (+)-pinoresinol-(+)-lariciresinol reductase, (+)-pinoresinol/(+)-lariciresinol, (+)-pinoresinol/(+)-lariciresinol reductase, (+)pinoresinol-(+)lariciresinol reductase, pinoresinol-lariciresinol reductase, pinoresinol/lariciresinol reductase, PinZ, PLR, PLR-La1, PLR-Lc1, PLR-Lu2, PLR-Tp2, PLR1, PrR1, RR-pinoresinol-RR-lariciresinol reductase
MetaCyc pathways: justicidin B biosynthesis; matairesinol biosynthesis

Vassao, D.; Kim, S.; Milhollan, J.; Eichinger, D.; Davin, L.; Lewis, N. A pinoresinol-lariciresinol reductase homologue from the creosote bush (Larrea tridentata) catalyzes the efficient in vitro conversion of p-coumaryl/coniferyl alcohol esters into the allylphenols chavicol/eugenol, but not the propenylphenols p-anol/isoeug (2007), Arch. Biochem. Biophys., 465, 209-218.
Organisms: Forsythia x intermedia
Substrates and products: (+)-pinoresinol + NADPH + H+ -> (+)-lariciresinol + NADP+; medioresinol + NADPH + H+ -> ? + NADP+; sesamin is not reduced by the enzyme; syringaresinol + NADPH + H+ -> ? + NADP+
Names used: pinoresinol-lariciresinol reductase; PLR1

Chu, A.; Dinkova, A.; Davin, L.B.; Bedgar, D.L.; Lewis, N.G. Stereospecificity of (+)-pinoresinol and (+)-lariciresinol reductases from Forsythia intermedia (1993), J. Biol. Chem., 268, 27026-27033.
Organisms: Forsythia x intermedia
Protein: variant Lynwood Gold
Substrates and products: (+)-pinoresinol + NADPH + H+ -> (+)-lariciresinol + NADP+ (the enzyme abstracts the 4 pro-R hydrogen form NADPH (but not the 4 pro-S hydrogen))
Specific activity: 82.18 µmol/min/mg (using (+)-pinoresinol and [4R]-NADPH as substrates, at pH 8.0 and 30°C)
Source tissue: stem
Purification: ammonium sulfate precipitation and Affi-Gel Blue Gel column chromatography
Names used: (+)-pinoresinol reductase; (+)-pinoresinol-(+)-lariciresinol reductase; (+)-pinoresinol/(+)-lariciresinol reductase; pinoresinol-lariciresinol reductase; pinoresinol/lariciresinol reductase; PLR1

Fujita, M.; Gang, D.R.; Davin, L.B.; Lewis, N.G. Recombinant pinoresinol-lariciresinol reductases from western red cedar (Thuja plicata) catalyze opposite enantiospecific conversions (1999), J. Biol. Chem., 274, 618-627.
Organisms: Thuja plicata
Substrates and products: (+)-pinoresinol + NADPH + H+ -> (+)-lariciresinol + NADP+
Cofactors: NADPH
Cloning: expressed in Escherichia coli Nova Blue cells
Names used: pinoresinol-lariciresinol reductase; PLR-Tp2

Xie, L.H.; Akao, T.; Hamasaki, K.; Deyama, T.; Hattori, M. Biotransformation of pinoresinol diglucoside to mammalian lignans by human intestinal microflora, and isolation of Enterococcus faecalis strain PDG-1 responsible for the transformation of (+)-pinoresinol to (+)-lariciresinol (2003), Chem. Pharm. Bull., 51, 508-515.
Organisms: Enterococcus faecalis, Enterococcus faecalis PDG-1
Substrates and products: (+)-pinoresinol + NADPH + H+ -> (+)-lariciresinol + NADP+ [Enterococcus faecalis, Enterococcus faecalis PDG-1]
Names used: pinoresinol-lariciresinol reductase [Enterococcus faecalis]; PLR1 [Enterococcus faecalis]

Fukuhara, Y.; Kamimura, N.; Nakajima, M.; Hishiyama, S.; Hara, H.; Kasai, D.; Tsuji, Y.; Narita-Yamada, S.; Nakamura, S.; Katano, Y.; Fujita, N.; Katayama, Y.; Fukuda, M.; Kajita, S.; Masai, E. Discovery of pinoresinol reductase genes in sphingomonads (2013), Enzyme Microb. Technol., 52, 38-43.
Organisms: Novosphingobium aromaticivorans, Novosphingobium aromaticivorans DSM 12444, Sphingobium sp.
Substrates and products: (+/-)-pinoresinol + NADPH + H+ -> (+/-)-lariciresinol + NADP+ [Novosphingobium aromaticivorans, Sphingobium sp., Novosphingobium aromaticivorans DSM 12444]; (+/-)-syringaresinol + NADPH + H+ -> 5,5'-dimethoxylariciresinol + NADP+ [Novosphingobium aromaticivorans, Sphingobium sp., Novosphingobium aromaticivorans DSM 12444]; negligible activity with (+/-)-lariciresinol compared to (+/-)-pinoresinol [Novosphingobium aromaticivorans, Sphingobium sp., Novosphingobium aromaticivorans DSM 12444]
Cofactors: NADPH (activity is 15fold higher with NADPH than that in the presence of NADH, suggesting that NADPH is a preferred electron donor) [Novosphingobium aromaticivorans]; NADPH (activity is 7fold higher with NADPH than that in the presence of NADH, suggesting that NADPH is a preferred electron donor) [Sphingobium sp.]
Specific activity: 1 micromol/mg/min specific activity towards (+/-)-lariciresinol in the presence of NADPH, at pH 7.0 and 30°C [Sphingobium sp.]; 1 micromol/min/mg specific activity toward (+/-)-lariciresinol in the presence of NADPH, at pH 7.0 and 30°C [Novosphingobium aromaticivorans]; 32 µmol/min/mg (toward (+/-)-pinoresinol in the presence of NADPH, at pH 7.0 and 30°C) [Novosphingobium aromaticivorans]; 46 µmol/min/mg (toward (+/-)-syringaresinol in the presence of NADPH, at pH 7.0 and 30°C) [Sphingobium sp.]; 61 µmol/min/mg (toward (+/-)-syringaresinol in the presence of NADPH, at pH 7.0 and 30°C) [Novosphingobium aromaticivorans]
Subunits: monomer (1 * 36000, recombinant enzyme, SDS-PAGE) [Sphingobium sp.]; monomer (1 * 36837, calculated from amino acid sequence) [Sphingobium sp.]
Molecular weight: 30000 Da (gel filtration) [Sphingobium sp.]; 36000 Da (1 * 36000, recombinant enzyme, SDS-PAGE) [Sphingobium sp.]; 36837 Da (1 * 36837, calculated from amino acid sequence) [Sphingobium sp.]
pH optimum: 6.5-7.5 [Sphingobium sp.]; 7.5-8.5 [Novosphingobium aromaticivorans]
Temperature optimum: 45 °C [Novosphingobium aromaticivorans, Sphingobium sp.]
Cloning: expressed in Escherichia coli BL21(DE3) cells [Novosphingobium aromaticivorans, Sphingobium sp.]
Purification: nickel affinity column chromatography [Novosphingobium aromaticivorans, Sphingobium sp.]
Names used: pinoresinol/lariciresinol reductase [Novosphingobium aromaticivorans, Sphingobium sp.]; PinZ [Novosphingobium aromaticivorans, Sphingobium sp.]

Hemmati, S.; Schmidt, T.J.; Fuss, E. (+)-Pinoresinol/(-)-lariciresinol reductase from Linum perenne Himmelszelt involved in the biosynthesis of justicidin B (2007), FEBS Lett., 581, 603-610.
Organisms: Linum perenne
Protein: PLR_Lp1 (A3R052)
Substrates and products: (+)-pinoresinol + NADPH + H+ -> (+)-lariciresinol + NADP+; the protein shows preference for (+)-pinoresinol (R,R configuration at C-atoms 8,8) in the first reaction step, but preference for (-)-lariciresinol (S,S configuration at C-atoms 8,8) in the second reaction step
Function: metabolism (the enzyme is involved in the biosynthesis of justicidin B)
Cloning: expressed in BL21 (DE3)-RIL cells
Purification: metal chelate chromatography
Names used: pinoresinol-lariciresinol reductase; PLR

Dinkova-Kostova, A.T.; Gang, D.R.; Davin, L.B.; Bedgar, D.L.; Chu, A.; Lewis, N.G. (+)-Pinoresinol/(+)-lariciresinol reductase from Forsythia intermedia. Protein purification, cDNA cloning, heterologous expression and comparison to isoflavone reductase (1996), J. Biol. Chem., 271, 29473-29482.
Organisms: Forsythia x intermedia
Substrates and products: (+)-pinoresinol + NADPH + H+ -> (+)-lariciresinol + NADP+
Cofactors: NADPH (dependent on)
Specific activity: 0.000083 µmol/min/mg (crude extract, at pH 7.4 and 30°C); 0.255 µmol/min/mg (after 3060fold purification, at pH 7.4 and 30°C)
Function: metabolism ((+)-pinoresinol/(+)-lariciresinol reductase is a pivotal branchpoint enzyme in lignan biosynthesis)
Source tissue: stem
Subunits: monomer or dimer (x * 35000-36000, SDS-PAGE); monomer or dimer (x * 39400, calculated from amino acid sequence)
Molecular weight: 39400 Da (x * 39400, calculated from amino acid sequence); 59000 Da (gel filtration)
pH optimum: 7.4
Temperature optimum: 30 °C
pI: 5.7 (isoelectric focusing); 7.1 (calculated from amino acid sequence)
Cloning: expressed in Escherichia coli Nova-Blue cells
Purification: ammonium sulfate fractionation, Affinity Blue Gel filtration, phenyl Sepharose column chromatography, hydroxyapatite column chromatography, 2,5 ADP-Sepharose column chromatography, Affinity-Yellow gel filtration, and Superose 12 gel filtration
Names used: (+)-pinoresinol/(+)-lariciresinol reductase; PLR

Nakatsubo, T.; Mizutani, M.; Suzuki, S.; Hattori, T.; Umezawa, T. Characterization of Arabidopsis thaliana pinoresinol reductase, a new type of enzyme involved in lignan biosynthesis (2008), J. Biol. Chem., 283, 15550-15557.
Organisms: Arabidopsis thaliana
Protein: PRR1 (Q9FVQ6) (ecotype Columbia)
Substrates and products: (+)-pinoresinol + NADPH + H+ -> (+)-lariciresinol + NADP+ (efficient substrate); the activity toward (+/-)-lariciresinol is 35times lower than that of pinoresinol
Cofactors: NADPH
KM: 0.0016 mM for (+)-pinoresinol (at pH 7.5 and 30°C)
kcat/KM: 12.8 mM-1 s-1 for (+)-pinoresinol (at pH 7.5 and 30°C)
Function: metabolism (the enzyme is involved in the enantiomeric control in lignan biosynthesis)
Source tissue: root (transcript levels in root are higher than those in stem); stem
Cloning: expressed in Escherichia coli BL21 (DE3) cells
Purification: His-Bind resin affinity column chromatography
Names used: PrR1

Ayella, A.K.; Trick, H.N.; Wang, W. Enhancing lignan biosynthesis by over-expressing pinoresinol lariciresinol reductase in transgenic wheat (2007), Mol. Nutr. Food Res., 51, 1518-1526.
Organisms: Forsythia x intermedia
Protein: PLR_Fi1 (P93143)
Substrates and products: (+)-pinoresinol + NADPH + H+ -> (+)-lariciresinol + NADP+
Cloning: expressed in Triticum aestivum cultivars Bobwhite, Madison, and Fielder
Names used: (+)pinoresinol-(+)lariciresinol reductase; PLR

Katayama, T.; Davin, L.B.; Lewis, N.G. An extraordinary accumulation of (-)-pinoresinol in cell-free extracts of Forsythia intermedia: evidence for enantiospecific reduction of (+)-pinoresinol (1992), Phytochemistry, 31, 3875-3881.
Organisms: Forsythia x intermedia
Protein: variant Lynwood Gold
Substrates and products: (+)-pinoresinol + NADPH + H+ -> (+)-lariciresinol + NADP+; (-)-pinoresinol does not serve as substrate
Cofactors: NADPH (dependent on)

von Heimendahl, C.B.; Schaefer, K.M.; Eklund, P.; Sjoeholm, R.; Schmidt, T.J.; Fuss, E. Pinoresinol-lariciresinol reductases with different stereospecificity from Linum album and Linum usitatissimum (2005), Phytochemistry, 66, 1254-1263.
Organisms: Linum album
Protein: PLR1 (Q4R0I0)
Substrates and products: (+)-pinoresinol + NADPH + H+ -> (+)-lariciresinol + NADP+
Cofactors: NADPH
Cloning: expressed in Escherichia coli BL21(DE3)pLysS cells
Purification: Ni-NTA column chromatography
Names used: pinoresinol-lariciresinol reductase; PLR-La1

Bayindir, U.; Alfermann, A.W.; Fuss, E. Hinokinin biosynthesis in Linum corymbulosum Reichenb. (2008), Plant J., 55, 810-820.
Organisms: Linum corymbulosum
Protein: PLR_Lc1 (B5KRH5)
Substrates and products: (+)-pinoresinol + NADPH + H+ -> (+)-lariciresinol + NADP+ (primary substrate)
Cofactors: NADPH
Source tissue: hairy root
Subunits: x * 36400, calculated from amino acid sequence
Molecular weight: 36400 Da (x * 36400, calculated from amino acid sequence)
Names used: pinoresinol-lariciresinol reductase; PLR-Lc1

Hemmati, S.; von Heimendahl, C.B.; Klaes, M.; Alfermann, A.W.; Schmidt, T.J.; Fuss, E. Pinoresinol-lariciresinol reductases with opposite enantiospecificity determine the enantiomeric composition of lignans in the different organs of Linum usitatissimum L. (2010), Planta Med., 76, 928-934.
Organisms: Linum usitatissimum
Protein: PLR_Lu2 (E6Y2X0)
Substrates and products: (+)-pinoresinol + NADPH + H+ -> (+)-lariciresinol + NADP+
Cofactors: NADPH
Source tissue: leaf (highest expression); root; seed; stem
Names used: PLR-Lu2; RR-pinoresinol-RR-lariciresinol reductase

Tamura, M.; Tsuji, Y.; Kusunose, T.; Okazawa, A.; Kamimura, N.; Mori, T.; Nakabayashi, R.; Hishiyama, S.; Fukuhara, Y.; Hara, H.; Sato-Izawa, K.; Muranaka, T.; Saito, K.; Katayama, Y.; Fukuda, M.; Masai, E.; Kajita, S. Successful expression of a novel bacterial gene for pinoresinol reductase and its effect on lignan biosynthesis in transgenic Arabidopsis thaliana (2014), Appl. Microbiol. Biotechnol., 98, 8165-8177 .
Organisms: Sphingobium sp. SYK-6
Protein: G2IMF2
Natural substrates and products: (+)-pinoresinol + NADPH + H+ -> (+)-lariciresinol + NADP+; (-/+)-pinoresinol is successively converted into (-/+)-lariciresinol and (-/+)-secoisolariciresinol by enzyme PinZ
Cofactors: NADPH
Function: physiological function (recombinant expression of gene pinZ in Arabidopsis thaliana causes dynamic metabolic changes in stems, but not in roots and leaves. Expression of pinZ influenced the metabolisms of lignan and glucosinolates but not so much of neolignans such as guaiacylglycerol-8-O-4'-feruloyl ethers)
pH optimum: 7.5 (assay at)
Cloning: gene pinZ, recombinant expression in Arabidopsis thaliana under the control of the cauliflower mosaic virus 35S promoter, pinZ expression causes dynamic metabolic changes in stems, but not in roots and leaves. Accumulation of the glucoside of secoisolariciresinol appears to be elevated in the transgenic plant. Expression of pinZ influenced the metabolisms of lignan and glucosinolates but not so much of neolignans such as guaiacylglycerol-8-O-4'-feruloyl ethers, recombinant enzyme tissue expression pattern in plant seedlings
Names used: cf. EC 1.23.1.4, Ec 1.23.1.3, and EC 1.23.1.2; pinoresinol reductase; PinZ

Zhao, Q.; Zeng, Y.; Yin, Y.; Pu, Y.; Jackson, L.A.; Engle, N.L.; Martin, M.Z.; Tschaplinski, T.J.; Ding, S.Y.; Ragauskas, A.J.; Dixon, R.A. Pinoresinol reductase 1 impacts lignin distribution during secondary cell wall biosynthesis in Arabidopsis (2015), Phytochemistry, 112, 170-178 .
Organisms: Arabidopsis thaliana
Protein: PRR2 (Q9SVP6)
Natural substrates and products: (+)-pinoresinol + NADPH + H+ -> (+)-lariciresinol + NADP+; (+)-pinoresinol is successively converted into (-+)-lariciresinol and further into (-)-secoisolariciresinol by bifunctional enzyme PrR2, cf. EC 1.23.1.2
Cofactors: NADPH
Function: metabolism (pinoresinol is successively converted into lariciresinol and secoisolariciresinol by PrR. Secoisolariciresinol is glycosylated to secoisolariciresinol diglucoside (SDG). PLR has enantiomeric control on the lignan biosynthetic pathway); physiological function (pinoresinol reductase catalyzes the conversion of the lignan pinoresinol to lariciresinol in Arabidopsis thaliana, where it is encoded by two genes, PrR1 and PrR2, that appear to act redundantly. The isozyme PrR2 is responsible for the synthesis of the enantiomer (-)-secoisolariciresinol)
Source tissue: PrR2 expression is barely detectable in stems
Variants: isozyme mutant prr2-1, SALK_123621
Cloning: gene PrP2, gene co-expression networks for Arabidopsis thaliana PrR1 and PrR2, overview. PrR2 expression clusters with a different set of genes, not involved in secondary cell wall biosynthesis
Names used: bi-functional pinoresinol/lariciresinol reductase; cf. EC 1.23.1.2; pinoresinol reductase; pinoresinol reductase 2; PLR; PrR2

Corbin, C.; Drouet, S.; Mateljak, I.; Markulin, L.; Decourtil, C.; Renouard, S.; Lopez, T.; Doussot, J.; Lamblin, F.; Auguin, D.; Laine, E.; Fuss, E.; Hano, C. Functional characterization of the pinoresinol-lariciresinol reductase-2 gene reveals its roles in yatein biosynthesis and flax defense response (2017), Planta, 246, 405-420 .
Organisms: Linum usitatissimum
Protein: PLR_Lu2 (E6Y2X0) (cv. Barbara)
Natural substrates and products: (+)-pinoresinol + NADPH + H+ -> (+)-lariciresinol + NADP+
Substrates and products: (+)-pinoresinol is successively converted into (-+)-lariciresinol and further into (-)-secoisolariciresinol by bifunctional enzyme PrR2, cf. EC 1.23.1.2
Cofactors: NADPH
Function: metabolism (the enzyme is involved in the biosynthetic pathway of lignans in Linum usitatissimum, overview); analysis of transcriptional regulation of the LuPLR2 gene from flax, overview. Spatiotemporal LuPLR2 gene expression pattern in relation to (-)-yatein biosynthesis; physiological function (LuPLR2 is involved in the early steps of (-)-secoisolariciresinol ((-)-SECO) biosynthesis and derived lignans (yatein, hinokinin, bursehernin, thujaplicatin, and matairesinol dimethyl ether) accumulated mainly in leaves. In vivo involvement of the LuPLR2 gene in the biosynthesis of (-)-yatein accumulated in flax leaves. The enzyme expression is correlated to yatein, a lignan, accumulation in plant leaves. Lignans are probably involved in plant defense mechanisms and given the presence of several cis-regulatory elements potentially involved in the plant defense response revealed by the in silico analysis of LuPLR2, presence of two MYB-binding sites in LuPLR2)
Expression: analysis of transcriptional regulation of the LuPLR2 gene from flax by a PCR walking strategy, overview; up-regulated (methyljasmonate triggers the expression of LuPLR2 leading to an over-accumulation of yatein, while salicylic acid fails to act strongly on the expression of this gene and yatein accumulation is not stimulated. LuPLR2 gene expression shows an increase in wounded plants, LuPLR2 gene expression is induced in wounded leaves compared to the control, cis-elements, responsible for gene expression in response to stress, are located in separate portions of the LuPLR2 promoter. LuPLR2 expression and yatein production are increased by methyl jasmonate and wounding)
Localisation: cell surface; identification of subcellular location of LuPLR2-derived lignan biosynthesis transgenic tobacco mesophyll cells that express LuPLR2-eGFP fusion proteins, LuPLR2 gene expression analysis
Source tissue: leaf (especially young leaves); quantitative RT-PCR expression analysis of LuPLR1 and LuPLR2 expressions in leaves and seeds, steady-state level of LuPLR1 mRNA in leaf tissues. Spatiotemporal LuPLR2 gene expression pattern in relation to yatein biosynthesis. The LuPLR2 gene encoding the second PLR isoform is highly expressed in vegetative tissue with highest levels in young leaves and to a lesser extent in old leaves and stem; root; seed (low expression level of isozyme PLR2); stem
Variants: isozyme LuPLR2 overexpression in Linum usitatissimum plants causes yatein accumulation. The deletion of the region from -473 to -170, containing four putative-binding sites for the WRKY transcription factor involved in the response to wounding or elicitors, results in a complete loss of the response to both methyljasmonate treatment and wounding. A significant decrease in the LuPLR2 gene expression is caused by the deletion of the region from -826 to -473, which contains two putative two binding sites for the WRKY transcription factor, involved in the plant defense response, overview. The four regions, among known cis-motifs from plants, reveal the presence of two MYB-binding sites
Cloning: gene PLR2, recombinant expression of N-terminal and C-terminal fusions of LuPLR2 with EGFP or GUS in transgenic tobacco mesophyll cells, and LuPLR2 overexpression in transgenic flax plants, via transformation by Agrobacterium tumefaciens strain GV3101, quantitative RT-PCR expression analysis of LuPLR1 and LuPLR2 expressions in leaves and seeds, subcloning in Escherichia coli strain HB101. cis-Elements, responsible for gene expression in response to stress, are located in separate portions of the LuPLR2 promoter, presence of two MYB-binding sites. Quantitative RT-PCR expression analysis of LuPLR2 in transgenic seedlings, analysis of transcriptional regulation of the LuPLR2 gene
Names used: bifunctional pinoresinol-lariciresinol reductase 2 (UniProt); LuPLR2; cf. EC 1.23.1.2; pinoresinol-lariciresinol reductase-2; PLR2

Xiao, Y.; Shao, K.; Zhou, J.; Wang, L.; Ma, X.; Wu, D.; Yang, Y.; Chen, J.; Feng, J.; Qiu, S.; Lv, Z.; Zhang, L.; Zhang, P.; Chen, W. Structure-based engineering of substrate specificity for pinoresinol-lariciresinol reductases (2021), Nat. Commun., 12, 2828.
Organisms: Arabidopsis thaliana, Isatis tinctoria
Protein: PRR2 (Q9SVP6) [Arabidopsis thaliana]; I6LRS1 [Isatis tinctoria]
Natural substrates and products: (+)-pinoresinol + NADPH + H+ -> (+)-lariciresinol + NADP+ [Isatis tinctoria]; (-)-pinoresinol + NADPH + H+ -> (-)-lariciresinol + NADP+ [Arabidopsis thaliana]
Substrates and products: (+/-)-pinoresinol + NADPH + H+ -> (+/-)-lariciresinol + NADP+ [Isatis tinctoria]; (+/-)-pinoresinol + NADPH + H+ -> (+/-)-lariciresinol + NADP+ (the enzyme has a substrate preference for pinoresinol) [Arabidopsis thaliana]; isoform PrR2 does not use (+)-lariciresinol as substrate [Arabidopsis thaliana]
Cofactors: NADPH [Isatis tinctoria, Arabidopsis thaliana]
KM: 0.0294 mM for (+/-)-pinoresinol (mutant enzyme V46A, at pH 7.0 and 37°C) [Isatis tinctoria]
kcat: 1.91 s-1 for (+/-)-pinoresinol (mutant enzyme V46A, at pH 7.0 and 37°C) [Isatis tinctoria]
kcat/KM: 64.7 mM-1 s-1 for (+/-)-pinoresinol (mutant enzyme V46A, at pH 7.0 and 37°C) [Isatis tinctoria]
Function: physiological function (the enzyme is involved in the lignan biosynthesis) [Isatis tinctoria, Arabidopsis thaliana]
Variants: N98S (the mutant of isoform PrR2 shows somewhat increased conversion rate of lariciresinol and significantly reduced activity with secoisolariciresinol as compared to the wild type enzyme) [Arabidopsis thaliana]; S98A (the mutant somewhat enhances the conversion rate of lariciresinol (more than 40% conversion rate) while significantly reduces that of secoisolariciresinol as compared to the wild type enzyme) [Isatis tinctoria]; S98H (the mutant somewhat enhances the conversion rate of lariciresinol (more than 40% conversion rate) while significantly reduces that of secoisolariciresinol as compared to the wild type enzyme) [Isatis tinctoria]; S98N (the mutant somewhat enhances the conversion rate of lariciresinol while significantly reduces that of secoisolariciresinol as compared to the wild type enzyme) [Isatis tinctoria]; V46A (the mutant somewhat enhances the conversion rate of lariciresinol (more than 40% conversion rate) while significantly reduces that of secoisolariciresinol as compared to the wild type enzyme) [Isatis tinctoria]; V46A (the mutant of isoform PrR2 shows significantly reduced conversion rate of lariciresinol and no activity with secoisolariciresinol as compared to the wild type enzyme) [Arabidopsis thaliana]; V46L (the mutant somewhat enhances the conversion rate of lariciresinol while significantly reduces that of secoisolariciresinol as compared to the wild type enzyme) [Isatis tinctoria]; V46L (the mutant of isoform PrR2 shows somewhat increased conversion rate of lariciresinol and no activity with secoisolariciresinol as compared to the wild type enzyme) [Arabidopsis thaliana]
Crystal structure: enzyme in apo, substrate-bound and product-bound states, sitting drop vapor diffusion method, using 0.2 M sodium citrate tribasic, 0.1 M sodium citrate/citric acid, pH 4.0 and 20% (w/v) polyethylene glycol (PEG) 3350 [Isatis tinctoria]; enzyme PrR2 in apo, substrate-bound and product-bound states, sitting drop vapor diffusion method, using 0.2 M magnesium chloride, 0.1 M sodium HEPES, pH 7.5 and 25% (w/v) PEG 3350 for the apoenzyme, and using 2.1 M DL-malic acid, pH 7.0 for the substrate-bound states [Arabidopsis thaliana]
Cloning: expressed in Escherichia coli Rosetta (DE3) cells [Arabidopsis thaliana, Isatis tinctoria]
Purification: Ni-NTA column chromatography and Superdex 200 gel filtration [Arabidopsis thaliana, Isatis tinctoria]
Names used: pinoresinol-lariciresinol reductase [Isatis tinctoria]; PLR1 [Isatis tinctoria]; PrR2 (isoform) [Arabidopsis thaliana]